Regulon: MlnR regulon
Organism: Bordetella petrii DSM 12804
Source: RegPrecise 3
Regulator type: Transcription factor
Size: 10 genes in 1 operons
Method: comparative genomics reconstruction; positions are relative to the first gene's start codon
Biological process: Malonate metabolism
Regulator family: GntR/Others
Regulator locus tag: Bpet3277
Regulog: MlnR - Alcaligenaceae

Regulated operons:
- mlnR-matA-BB3360-matB-matP-matM-matQ-BAV2471-BAV2470-BAV2469. Site: TTTCCTATAATTATGAATTA at -43 (score 5.4). Genes: mlnR (Bpet3277): Transcriptional regulator of malonate metabolism, GntR family; matA (Bpet3276): Malonyl-CoA decarboxylase; BB3360 (Bpet3275): methylmalonyl CoA decarboxylase/enoyl-CoA hydratase; matB (Bpet3274): Malonyl CoA synthetase; matP (Bpet3273): TRAP-type malonate transport system, periplasmic component; matM (Bpet3272): TRAP-type malonate transport system, small permease component; matQ (Bpet3271): TRAP-type malonate transport system, large permease component; BAV2471 (Bpet3270): ABC transporter substrate-binding protein; BAV2470 (Bpet3269): ABC transporter, permease protein; BAV2469 (Bpet3268): ABC transporter, ATP-binding protein.
